Interleukin-5 plays a fundamental role in the proliferation, maturation in the bone marrow, recruitment and activation at sites of allergic inflammation of eosinophils
Interleukin-5 pathway inhibition in the treatment of eosinophilic respiratory disorders: evidence and unmet needs. Gilda Varricchi, et al. Curr Opin Allergy Clin Immunol. 2016 Apr;16(2):186-200. PMC4768650, F4

Interleukin-5 plays a fundamental role in the proliferation, maturation in the bone marrow, recruitment and activation at sites of allergic inflammation of eosinophils. The engagement of interleukin-5R through the interaction of interleukin-5 with interleukin-5αR and the βc subunit results in differentiation and maturation of eosinophils in the bone marrow, enhanced cell migration, release of granule proteins, and respiratory burst of eosinophils. Interleukin-3 and GM-CSF interact only with the βc subunit of interleukin-5R and enhance the functional response to stimuli of eosinophils (left side). Anti-interleukin-5 monoclonal antibodies (mepolizumab and reslizumab) bind to different epitopes of interleukin-5 blocking its ligation to interleukin-5Rα highly expressed on the human eosinophil membrane. Benralizumab is a humanized monoclonal antibody that binds to human interleukin-5Rα, resulting in inhibition of interleukin-5 activation. The latter approach also leads to antibody-dependent cellular cytotoxicity (ADDC) caused by Fc receptor binding on natural killer cells to the anti-interleukin-5Rα antibody on eosinophil (right side).

Automatic matches of the figure's words to Homo sapiens gene names (unchecked): IL5RA, LYN, MBP, EPX
